Toluene degradation in an organism that the file does not name
Subsystem of OptFlux repository model iCyj826, a genome-scale metabolic model of an organism that the file does not name. It holds 1 reaction and 1 gene.
The model file names no subsystems; reactions are grouped by the subsystem or pathway that their identifiers have in BiGG, VMH, KEGG or MetaCyc, so a group may be only a fragment of its pathway.

- 4-Methylmuconolactone <-> H+ + 3-Methyl-cis,cis-muconate in the cytosol. 4-Methylmuconolactone lyase (decyclizing) (EC 5.5.1.1), encoded by Cyan7822_0117.